microRNA: hsa-miR-6877-3p
Species: Homo sapiens
Database: miRTarBase
Content: experimentally tested microRNA to target interactions; genes are those of the organism named

Weak evidence from HITS-CLIP, PMID 19536157 (20):
DSTYK, SUSD1, PPP1R26, CABP4, IRGQ, ADAM17, MOB3A, WIZ, FGF1, FLVCR1, VAMP1, PSG4, HRNR, FOXE1, SNAP25, NUDT18, ZBTB8B, FRK, DKK3, NEGR1

Weak evidence from HITS-CLIP, PMID 23313552 (8):
- ERBIN (erbb2 interacting protein)
- GABPB1 (GA binding protein transcription factor subunit beta 1)
- KLHL7 (kelch like family member 7)
- NR4A3 (nuclear receptor subfamily 4 group A member 3)
- PHLDA2 (pleckstrin homology like domain family A member 2)
- SLC39A1 (solute carrier family 39 member 1)
- TSPAN6 (tetraspanin 6)
- ZNF174 (zinc finger protein 174)

Weak evidence from HITS-CLIP, PMID 23824327 (66):
ABI2, ANKRD52, AP1M1, ARHGEF39, BNIP3L, CBLN2, CD84, CELF1, CENPBD1P, CPXM2, CTNS, CYCS, DDX51, DNASE1L3, DZIP1L, E2F2, EHD3, FAXC, FKBP14, GNB5, HEBP2, HNRNPC, KLF8, LINC02872, LRP10,
MGST3, MIGA1, MRPS10, NADSYN1, NME6, NRIP2, OMA1, PAK3, PANK3, PDE4C, PKHD1, POC5, PSMB5, RAD51, RBM43, RGS17, RIPOR2, RNF19B, RPL37, SHOX, SLAMF1, SLC35E4, SP110, SRCAP, SRFBP1,
SYVN1, TIPE1, TMCO1, TMEM134, TMEM151B, TMEM169, TNRC6B, TRPV2, VTA1, WNK1, ZMIZ2, ZNF426, ZNF554, ZNF667, ZNF682, ZNF91

Weak evidence from HITS-CLIP, PMID 27418678 (2):
- TSPAN31 (tetraspanin 31)
- TNFSF10 (TNF superfamily member 10)

Weak evidence from PAR-CLIP, PMID 20371350 (3):
- CEBPG (CCAAT enhancer binding protein gamma)
- DLX4 (distal-less homeobox 4)
- HNRNPL (heterogeneous nuclear ribonucleoprotein L)

Weak evidence from PAR-CLIP, PMID 21572407 (1):
ANXA5

Weak evidence from PAR-CLIP, PMID 22012620 (1):
FHDC1

Weak evidence from PAR-CLIP, PMID 22291592 (2):
GOLGA6L10, GOLGA6L4

Weak evidence from PAR-CLIP, PMID 23446348 (1):
- RPL18 (ribosomal protein L18)

Weak evidence from PAR-CLIP, PMID 23592263 (3):
PEG10, DLG5, UBQLNL

Weak evidence from PAR-CLIP, PMID 26701625 (4):
ACTG1, ILF3, LARP1, RNF187

Weak evidence from PAR-CLIP, PMID 27292025 (6):
CKS1B, C3, IL17RD, SERINC3, RNF39, MRNIP
